Data on one enzyme class from the literature (BRENDA) (part 6 of 13)
Reaction: proteolytic degradation of proteins

Ki:
- inhibition kinetics, overview; Homo sapiens [Nuti 2009]
- steady-state inhibition kinetics studies; Homo sapiens [Li 2011]
- tissue matrix metalloproteinase inhibitors and fragments; Homo sapiens [Knaeuper 1997]
- 0.00000003 mM for N-hydroxy-2,2-dimethyl-4-[[4-(pyridin-4-yloxy)phenyl]sulfonyl]thiomorpholine-3-carboxamide (pH not specified in the publication, temperature not specified in the publication); Homo sapiens [Li 2011]
- 0.00000016 mM for 4-[(5-[2-[(3-methoxybenzyl)carbamoyl]-6-methylpyridin-4-yl]-2H-tetrazol-2-yl)methyl]cyclohexanecarboxylic acid (pH not specified in the publication, temperature not specified in the publication); Homo sapiens [Schnute 2010]
- 0.00000018 mM for 4-[(5-[2-[(3-methoxybenzyl)carbamoyl]-6-methylpyridin-4-yl]-2H-tetrazol-2-yl)methyl]benzoic acid (pH not specified in the publication, temperature not specified in the publication); Homo sapiens [Schnute 2010]
- 0.00000019 mM for cipemastat (pH 7.5); Homo sapiens [Monovich 2009]
- 0.00000022 mM for 4-[(5-[2-[(4-fluoro-3-methylbenzyl)carbamoyl]-6-methylpyridin-4-yl]-2H-tetrazol-2-yl)methyl]cyclohexanecarboxylic acid (pH not specified in the publication, temperature not specified in the publication); Homo sapiens [Schnute 2010]
- 0.00000026 mM for 4-[(5-[2-[(3-chloro-4-fluorobenzyl)carbamoyl]-6-methylpyridin-4-yl]-2H-tetrazol-2-yl)methyl]cyclohexanecarboxylic acid (pH not specified in the publication, temperature not specified in the publication); Homo sapiens [Schnute 2010]
- 0.00000028 mM for 4-([[4-(4-chlorophenoxy)phenyl]sulfonyl]methyl)-N-hydroxytetrahydro-2H-pyran-4-carboxamide (pH 7.5); Homo sapiens [Monovich 2009]
- 0.0000003 mM for 4-[(5-[2-[(4-fluoro-3-methoxybenzyl)carbamoyl]-6-methylpyridin-4-yl]-2H-tetrazol-2-yl)methyl]cyclohexanecarboxylic acid (pH not specified in the publication, temperature not specified in the publication); Homo sapiens [Schnute 2010]
- 0.0000003 mM for marimastat (pH not specified in the publication, temperature not specified in the publication); Homo sapiens [Filomia 2012]
- 0.00000033 mM for 1-[4-((4-phenoxy)phenoxy)phenyl]-1,7,9-triazaspiro[4.5]decane-2,6,8,10-tetrone; Homo sapiens [Kim 2005]
- 0.0000005 mM for 4-[(R)-carboxy-[5-(4'-ethoxyphenyl)-thiophene-2-sulfonylamino]-methyl]-piperidine-1-carboxylic acid iso-propyl ester (pH 7.5); Homo sapiens [Monovich 2009]
- 0.0000005 mM for matrix metalloprotease inhibitor GW9471 (37°C, recombinant enzyme); Homo sapiens [Deng 2000]
- 0.00000062 mM for 4-[[5-(2-[[4-fluoro-3-(trifluoromethyl)benzyl]carbamoyl]-6-methylpyridin-4-yl)-2H-tetrazol-2-yl]methyl]cyclohexanecarboxylic acid (pH not specified in the publication, temperature not specified in the publication); Homo sapiens [Schnute 2010]
- 0.00000078 mM for ALS 1-0635 (pH not specified in the publication, temperature not specified in the publication); Homo sapiens, Rattus norvegicus, Bos taurus [Baragi 2009]
- 0.00000084 mM for N-(4-fluoro-3-methoxybenzyl)-6-(2-(((2S,5R)-5-(hydroxymethyl)-1,4-dioxan-2-yl)methyl)-2H-tetrazol-5-yl)-2-methylpyrimidine-4-carboxamide (pH not specified in the publication, temperature not specified in the publication); Canis lupus familiaris [Settle 2010]
- 0.00000095 mM for 1-[4-(4-chlorophenoxy)phenyl]-1,7,9-triazaspiro[4.5]decane-2,6,8,10-tetrone; Homo sapiens [Kim 2005]
- 0.00000127 mM for 4-[carboxy-[5-(4-N,N-dimethylaminophenyl)-thiophene-2-sulfonylamino]-methyl]-piperidine-1-carboxylic acid tert-butyl ester (pH 7.5); Homo sapiens [Monovich 2009]
- 0.0000014 mM for 4-[(5-[2-[(4-fluoro-3-hydroxybenzyl)carbamoyl]-6-methylpyridin-4-yl]-2H-tetrazol-2-yl)methyl]cyclohexanecarboxylic acid (pH not specified in the publication, temperature not specified in the publication); Homo sapiens [Schnute 2010]
- 0.0000015 mM for 4-[(5-[2-[(3-hydroxybenzyl)carbamoyl]-6-methylpyridin-4-yl]-2H-tetrazol-2-yl)methyl]cyclohexanecarboxylic acid (pH not specified in the publication, temperature not specified in the publication); Homo sapiens [Schnute 2010]
- 0.0000015 mM for 4-[[5-(2-methyl-6-[[3-(propan-2-yloxy)benzyl]carbamoyl]pyridin-4-yl)-2H-tetrazol-2-yl]methyl]cyclohexanecarboxylic acid (pH not specified in the publication, temperature not specified in the publication); Homo sapiens [Schnute 2010]
- 0.0000015 mM for N-(4-fluoro-3-methoxybenzyl)-6-(2-(((2S,5R)-5-(hydroxymethyl)-1,4-dioxan-2-yl)methyl)-2H-tetrazol-5-yl)-2-methylpyrimidine-4-carboxamide (pH not specified in the publication, temperature not specified in the publication); Homo sapiens [Settle 2010]
- 0.0000015 mM for N2-(biphenyl-4-ylsulfonyl)-N-hydroxy-N2-(propan-2-yloxy)-L-valinamide (pH not specified in the publication, 25°C); Homo sapiens [Nuti 2009]
- 0.0000015 mM for N2-(biphenyl-4-ylsulfonyl)-N-hydroxyglycinamide (pH not specified in the publication, 25°C); Homo sapiens [Nuti 2009]
- 0.0000019 mM for 1-[4-(3-methoxyphenoxy)phenyl]-1,7,9-triazaspiro[4.5]decane-2,6,8,10-tetrone; Homo sapiens [Kim 2005]
- 0.0000019 mM for hydroxamic acid inhibitor CGS 27023 (pH 6.8); Homo sapiens [Zhang 2000]
- 0.0000021 mM for 4-[(5-[2-[(3-methoxybenzyl)carbamoyl]pyridin-4-yl]-2H-tetrazol-2-yl)methyl]benzoic acid (pH not specified in the publication, temperature not specified in the publication); Homo sapiens [Schnute 2010]
- 0.0000025 mM for 4-[[5-(2-methyl-6-[[3-(trifluoromethyl)benzyl]carbamoyl]pyridin-4-yl)-2H-tetrazol-2-yl]methyl]benzoic acid (pH not specified in the publication, temperature not specified in the publication); Homo sapiens [Schnute 2010]
- 0.0000027 mM for 4-[4-(2,6,8,10-tetraoxo-1,7,9-triazaspiro[4.5]dec-1-yl)phenoxy]benzoic acid; Homo sapiens [Kim 2005]
- 0.0000036 mM for 4-[(5-[2-[(3,4-difluorobenzyl)carbamoyl]-6-methylpyridin-4-yl]-2H-tetrazol-2-yl)methyl]benzoic acid (pH not specified in the publication, temperature not specified in the publication); Homo sapiens [Schnute 2010]
- 0.0000042 mM for 4-[(5-[2-[(4-methoxybenzyl)carbamoyl]-6-methylpyridin-4-yl]-2H-tetrazol-2-yl)methyl]cyclohexanecarboxylic acid (pH not specified in the publication, temperature not specified in the publication); Homo sapiens [Schnute 2010]
- 0.0000042 mM for methyl 4-[4-(2,6,8,10-tetraoxo-1,7,9-triazaspiro[4.5]dec-1-yl)phenoxy]benzoate; Homo sapiens [Kim 2005]
- 0.0000044 mM for 4-[(5-[2-[(4-fluorobenzyl)carbamoyl]-6-methylpyridin-4-yl]-2H-tetrazol-2-yl)methyl]cyclohexanecarboxylic acid (pH not specified in the publication, temperature not specified in the publication); Homo sapiens [Schnute 2010]
- 0.0000044 mM for 4-[(5-[2-[(4-methoxybenzyl)carbamoyl]-6-methylpyridin-4-yl]-2H-tetrazol-2-yl)methyl]benzoic acid (pH not specified in the publication, temperature not specified in the publication); Homo sapiens [Schnute 2010]
- 0.0000047 mM for 1-(4-phenoxyphenyl)-1,7,9-triazaspiro[4.5]decane-2,6,8,10-tetrone; Homo sapiens [Kim 2005]
- 0.0000053 mM for 4-[(5-[2-[(4-fluorobenzyl)carbamoyl]-6-methylpyridin-4-yl]-2H-tetrazol-2-yl)methyl]benzoic acid (pH not specified in the publication, temperature not specified in the publication); Homo sapiens [Schnute 2010]
- 0.0000058 mM for 1-[4-(1,3-benzodioxol-5-yloxy)phenyl]-1,7,9-triazaspiro[4.5]decane-2,6,8,10-tetrone; Homo sapiens [Kim 2005]
- 0.0000058 mM for N-hydroxy-2-(N-isopropoxy-4'-methoxybiphenyl-4-ylsulfonamido)acetamide (pH not specified in the publication, 25°C); Homo sapiens [Nuti 2009]
- 0.0000067 mM for 4-[(5-[2-[(3-cyanobenzyl)carbamoyl]-6-methylpyridin-4-yl]-2H-tetrazol-2-yl)methyl]cyclohexanecarboxylic acid (pH not specified in the publication, temperature not specified in the publication); Homo sapiens [Schnute 2010]
- 0.0000075 mM for 4-[(5-[2-[(3,4-difluorobenzyl)carbamoyl]-6-methylpyridin-4-yl]-2H-tetrazol-2-yl)methyl]cyclohexanecarboxylic acid (pH not specified in the publication, temperature not specified in the publication); Homo sapiens [Schnute 2010]
- 0.0000082 mM for N2-({4'-[(4-chlorobenzyl)oxy]biphenyl-4-yl}sulfonyl)-N-hydroxy-N2-(propan-2-yloxy)glycinamide (pH not specified in the publication, 25°C); Homo sapiens [Nuti 2009]
- 0.0000165 mM for 4-[[5-(2-[[3-(trifluoromethyl)benzyl]carbamoyl]pyridin-4-yl)-2H-tetrazol-2-yl]methyl]benzoic acid (pH not specified in the publication, temperature not specified in the publication); Homo sapiens [Schnute 2010]
- 0.0000181 mM for 4-[(5-[2-[(3-chlorobenzyl)carbamoyl]pyridin-4-yl]-2H-tetrazol-2-yl)methyl]benzoic acid (pH not specified in the publication, temperature not specified in the publication); Homo sapiens [Schnute 2010]
- 0.00002 mM for N2-(biphenyl-4-ylsulfonyl)-N-hydroxy-N2-(propan-2-yloxy)glycinamide (pH not specified in the publication, 25°C); Homo sapiens [Nuti 2009]
- 0.0000221 mM for 4-[(5-[2-[(3-fluorobenzyl)carbamoyl]-6-methylpyridin-4-yl]-2H-tetrazol-2-yl)methyl]cyclohexanecarboxylic acid (pH not specified in the publication, temperature not specified in the publication); Homo sapiens [Schnute 2010]
- 0.0000223 mM for 4-([5-[2-(benzylcarbamoyl)-6-methylpyridin-4-yl]-2H-tetrazol-2-yl]methyl)benzoic acid (pH not specified in the publication, temperature not specified in the publication); Homo sapiens [Schnute 2010]
- 0.0000286 mM for 4-[(5-[2-[(3-fluorobenzyl)carbamoyl]-6-methylpyridin-4-yl]-2H-tetrazol-2-yl)methyl]benzoic acid (pH not specified in the publication, temperature not specified in the publication); Homo sapiens [Schnute 2010]
- 0.0000313 mM for 4-([5-[2-(benzylcarbamoyl)-6-methylpyridin-4-yl]-2H-tetrazol-2-yl]methyl)cyclohexanecarboxylic acid (pH not specified in the publication, temperature not specified in the publication); Homo sapiens [Schnute 2010]
- 0.0000367 mM for 4-[(5-[2-[(4-methoxybenzyl)carbamoyl]pyridin-4-yl]-2H-tetrazol-2-yl)methyl]benzoic acid (pH not specified in the publication, temperature not specified in the publication); Homo sapiens [Schnute 2010]
- 0.0000434 mM for 4-[(5-[2-[(3,4-difluorobenzyl)carbamoyl]pyridin-4-yl]-2H-tetrazol-2-yl)methyl]benzoic acid (pH not specified in the publication, temperature not specified in the publication); Homo sapiens [Schnute 2010]
- 0.0000653 mM for 4-[(5-[2-[(4-fluorobenzyl)carbamoyl]pyridin-4-yl]-2H-tetrazol-2-yl)methyl]benzoic acid (pH not specified in the publication, temperature not specified in the publication); Homo sapiens [Schnute 2010]
- 0.0000759 mM for 4-[(5-[2-[(3-fluorobenzyl)carbamoyl]pyridin-4-yl]-2H-tetrazol-2-yl)methyl]benzoic acid (pH not specified in the publication, temperature not specified in the publication); Homo sapiens [Schnute 2010]
- 0.000227 mM for 4-[(5-[2-[(4-chlorobenzyl)carbamoyl]pyridin-4-yl]-2H-tetrazol-2-yl)methyl]benzoic acid (pH not specified in the publication, temperature not specified in the publication); Homo sapiens [Schnute 2010]
- 0.0029 mM for (2S,3R)-2-[(cyclopropylmethyl)amino]-N1-hydroxy-N4-[(1S,2R)-2-hydroxy-2,3-dihydro-1H-inden-1-yl]-3-methylbutanediamide (or above, pH not specified in the publication, temperature not specified in the publication); Homo sapiens [Filomia 2012]
- 0.005 mM for (2R)-N4-hydroxy-2-(3-hydroxybenzyl)-N1-[(1S,2R)-2-hydroxy-2,3-dihydro-1H-inden-1-yl]butanediamide (or above, pH not specified in the publication, temperature not specified in the publication); Homo sapiens [Filomia 2012]

IC50:
- 0.0000000039 mM for 4-[2-([6-fluoro-2-[([[3-(methyloxy)phenyl]methyl]amino)-carbonyl]-4-oxo-3,4-dihydroquinazolin-5-yl]oxy)ethyl]-benzoic acid (pH 7.5, 37°C); Homo sapiens [Nara 2014b]
- 0.0000000069 mM for 4-([(2-([(3-methoxyphenyl)methyl]carbamoyl)-4-oxo-3H,4H-thieno[2,3-d]pyrimidin-5-yl)methoxy]methyl)benzoic acid (pH 7.5, 37°C); Homo sapiens [Nara 2014a]
- 0.000000016 mM for 2-[[(4'-chlorobiphenyl-4-yl)oxy]methyl]-N-hydroxy-4-(4-oxo-1,2,3-benzotriazin-3(4H)-yl)butanamide (pH not specified in the publication, temperature not specified in the publication); Homo sapiens [Li 2011]
- 0.00000005 mM for N2-(2,3-dihydro-1,4-benzodioxin-6-ylsulfonyl)-N-hydroxy-N2-(3-methylbutyl)-D-valinamide (pH and temperature not specified in the publication); Homo sapiens [Tommasi 2011]
- 0.00000008 mM for 2-[[[4-(4-chlorophenoxy)phenyl]sulfonyl](methyl)amino]-N-hydroxy-3-[(4-methylpiperazin-1-yl)methyl]benzamide (pH not specified in the publication, temperature not specified in the publication); Homo sapiens [Li 2011]
- 0.0000002 mM for 2-[[(4'-cyanobiphenyl-4-yl)oxy]methyl]-N-hydroxy-4-(4-oxo-1,2,3-benzotriazin-3(4H)-yl)butanamide (pH not specified in the publication, temperature not specified in the publication); Homo sapiens [Li 2011]
- 0.0000002 mM for 4-[(4-[4-[4-(dimethylamino)phenyl]-4-oxobutoxy]phenyl)sulfonyl]-N-hydroxytetrahydro-2H-pyran-4-carboxamide (pH and temperature not specified in the publication); Homo sapiens [Fobian 2011]
- 0.0000002 mM for N-hydroxy-4-[[4-(4-oxo-4-[[4-(trifluoromethoxy)phenyl]amino]butoxy)phenyl]sulfonyl]tetrahydro-2H-pyran-4-carboxamide (pH and temperature not specified in the publication); Homo sapiens [Fobian 2011]
- 0.0000003 mM for (2R)-[1-(tert-butoxycarbonyl)piperidin-4-yl][([5-[4-(dimethylamino)phenyl]thiophen-2-yl]sulfonyl)amino]ethanoic acid (pH 7.5); Homo sapiens [Monovich 2009]
- 0.0000003 mM for 4-([[4-(4-chlorophenoxy)phenyl]sulfonyl]methyl)-N-hydroxytetrahydro-2H-pyran-4-carboxamide (pH 7.5); Homo sapiens [Monovich 2009]
- 0.0000003 mM for 4-[(R)-carboxy-(4'-dimethylamino-biphenyl-4-sulfonylamino)-methyl]-piperidine-1-carboxylic acid tert-butyl ester (pH 7.5); Homo sapiens [Monovich 2009]
- 0.0000003 mM for N-hydroxy-4-[(4-[4-[(4-methoxyphenyl)amino]-4-oxobutoxy]phenyl)sulfonyl]tetrahydro-2H-pyran-4-carboxamide (pH and temperature not specified in the publication); Homo sapiens [Fobian 2011]
- 0.0000003 mM for N2-[(6-ethylnaphthalen-2-yl)sulfonyl]-N-hydroxy-N2-(3-methylbutyl)-D-valinamide (pH and temperature not specified in the publication); Homo sapiens [Tommasi 2011]
- 0.00000033 mM for 1-(4-phenoxyphenyl)-1,7,9-triazaspiro[4.5]decane-2,6,8,10-tetrone (pH not specified in the publication, temperature not specified in the publication); Homo sapiens [Li 2011]
- 0.00000036 mM for 1-(6-[4-[4-(4-fluorophenyl)-1,3-oxazol-2-yl]phenoxy]pyridin-3-yl)-1,7,9-triazaspiro[4.5]decane-6,8,10-trione (pH not specified in the publication, temperature not specified in the publication); Homo sapiens [Li 2011]
- 0.00000036 mM for 4-[2-[4-(4-[[5-(2-ethoxyethyl)-2,4,6-trioxohexahydropyrimidin-5-yl]oxy]phenoxy)phenyl]-1,3-oxazol-4-yl]benzonitrile (pH not specified in the publication, temperature not specified in the publication); Homo sapiens [Li 2011]
- 0.0000004 mM for 4-[(R)-carboxy-[5-(4'-ethoxyphenyl)-thiophene-2-sulfonylamino]-methyl]-piperidine-1-carboxylic acid 1-ethyl-propyl ester (pH 7.5); Homo sapiens [Monovich 2009]
- 0.0000004 mM for 4-[(R)-carboxy-[5-(4'-ethoxyphenyl)-thiophene-2-sulfonylamino]-methyl]-piperidine-1-carboxylic acid 4-tetrahydropyranyl ester (pH 7.5); Homo sapiens [Monovich 2009]
- 0.0000004 mM for 4-[[4-([5-[4-(dimethylamino)phenyl]-5-oxopentyl]oxy)phenyl]sulfonyl]-N-hydroxytetrahydro-2H-pyran-4-carboxamide (pH and temperature not specified in the publication); Homo sapiens [Fobian 2011]
- 0.0000004 mM for N-hydroxy-N2-methyl-3-[(4-phenoxyphenyl)sulfonyl]-L-alaninamide (pH not specified in the publication, temperature not specified in the publication); Homo sapiens [Li 2011]
- 0.0000005 mM for 4-([[4-(4-fluorophenoxy)phenyl]sulfonyl]amino)-N-hydroxytetrahydro-2H-pyran-4-carboxamide (pH not specified in the publication, temperature not specified in the publication); Homo sapiens [Li 2011]
- 0.0000005 mM for 4-[(R)-carboxy-(4'-ethoxybiphenyl-4-sulfonylamino)-methyl]-piperidine-1-carboxylic acid tert-butyl ester (pH 7.5); Homo sapiens [Monovich 2009]
- 0.0000005 mM for 4-[(R)-carboxy-(4'-methoxybiphenyl-4-sulfonylamino)-methyl]-piperidine-1-carboxylic acid tert-butyl ester (pH 7.5); Homo sapiens [Monovich 2009]
- 0.0000005 mM for 4-[(R)-carboxy-[5-(4'-ethoxyphenyl)-thiophene-2-sulfonylamino]-methyl]-piperidine-1-carboxylic acid cyclohexyl ester (pH 7.5); Homo sapiens [Monovich 2009]
- 0.0000005 mM for 4-[(R)-carboxy-[5-(4'-ethoxyphenyl)-thiophene-2-sulfonylamino]-methyl]-piperidine-1-carboxylic acid iso-propyl ester (pH 7.5); Homo sapiens [Monovich 2009]
- 0.0000006 mM for 4-[(R)-carboxy-[5-(4'-ethoxyphenyl)-thiophene-2-sulfonylamino]-methyl]-piperidine-1-carboxylic acid iso-butyl ester (pH 7.5); Homo sapiens [Monovich 2009]
- 0.0000006 mM for 4-[(R)-carboxy-[5-(4'-ethoxyphenyl)-thiophene-2-sulfonylamino]-methyl]-piperidine-1-carboxylic acid tert-butyl ester (pH 7.5); Homo sapiens [Monovich 2009]
- 0.0000006 mM for 4-[(R)-carboxy-[5-(4'-methoxyphenyl)-thiophene-2-sulfonylamino]-methyl]-piperidine-1-carboxylic acid iso-propyl ester (pH 7.5); Homo sapiens [Monovich 2009]
- 0.0000006 mM for N-hydroxy-N2-(3-methylbutyl)-N2-(2,3,3a,7a-tetrahydro-1-benzofuran-5-ylsulfonyl)-D-valinamide (pH and temperature not specified in the publication); Homo sapiens [Tommasi 2011]
- 0.0000006 mM for N-hydroxy-N2-(3-methylbutyl)-N2-(naphthalen-2-ylsulfonyl)-D-leucinamide (pH and temperature not specified in the publication); Homo sapiens [Tommasi 2011]
- 0.00000066 mM for N-hydroxy-4-[[4-(3-[[4-(trifluoromethoxy)benzoyl]amino]propoxy)phenyl]sulfonyl]tetrahydro-2H-pyran-4-carboxamide (pH and temperature not specified in the publication); Homo sapiens [Fobian 2011]
- 0.00000067 mM for 4-[[1-methyl-2,4-dioxo-6-(3-phenylprop-1-yn-1-yl)-1,4-dihydroquinazolin-3(2H)-yl]methyl]benzoic acid (pH not specified in the publication, temperature not specified in the publication); Homo sapiens [Schnute 2010, Li 2011]
- 0.0000007 mM for (R)-[5-(4'-ethoxyphenyl)-thiophene-2-sulfonylamino]-[1-(benzenesulfonyl)-piperidin-4-yl]-acetic acid (pH 7.5); Homo sapiens [Monovich 2009]
- 0.0000007 mM for (R)-[5-(4'-ethoxyphenyl)-thiophene-2-sulfonylamino]-[1-(phenylmethanesulfonyl)-piperidin-4-yl]-acetic acid (pH 7.5); Homo sapiens [Monovich 2009]
- 0.0000007 mM for 4-[(R)-carboxy-(4'-methylbiphenyl-4-sulfonylamino)-methyl]-piperidine-1-carboxylic acid tert-butyl ester (pH 7.5); Homo sapiens [Monovich 2009]
- 0.00000075 mM for 4-([[4-(4-fluorophenoxy)phenyl]sulfonyl]amino)-N-hydroxytetrahydro-2H-pyran-4-carboxamide (pH not specified in the publication, temperature not specified in the publication); Homo sapiens [Li 2011]
- 0.00000075 mM for 4-[(R)-carboxy-[5-(4'-piperidin-1-yl-phenyl)-thiophene-2-sulfonylamino]-methyl]piperidine-1-carboxylic acid tert-butyl ester (pH 7.5); Homo sapiens [Monovich 2009]
- 0.0000008 mM for (R)-[5-(4'-ethoxyphenyl)-thiophene-2-sulfonylamino]-(1-iso-propylcarbamoyl-piperidin-4-yl)-acetic acid (pH 7.5); Homo sapiens [Monovich 2009]
- 0.0000008 mM for 4-[(R)-carboxy-[5-(4'-ethoxyphenyl)-thiophene-2-sulfonylamino]-methyl]-piperidine-1-carboxylic acid butyl ester (pH 7.5); Homo sapiens [Monovich 2009]
- 0.0000008 mM for 4-[(R)-carboxy-[5-(4'-n-propoxyphenyl)-thiophene-2-sulfonylamino]-methyl]-piperidine-1-carboxylic acid (pH 7.5); Homo sapiens [Monovich 2009]
- 0.0000009 mM for (R)-[5-(4'-ethoxyphenyl)-thiophene-2-sulfonylamino]-(1-cyclohexanecarbonyl-piperidin-4-yl)-acetic acid (pH 7.5); Homo sapiens [Monovich 2009]
- 0.0000009 mM for 1,5-anhydro-2,3-dideoxy-3-[[4-(2,4-dichlorophenoxy)phenyl]sulfonyl]-4-C-(hydroxycarbamoyl)-D-threo-pentitol (pH not specified in the publication, temperature not specified in the publication); Homo sapiens [Li 2011]
- 0.0000009 mM for 4-((R)-carboxy-[5-[4'-(2-methoxyethoxy)-phenyl]-thiophene-2-sulfonylamino]-methyl)-piperidine-1-carboxylic acid iso-propyl ester (pH 7.5); Homo sapiens [Monovich 2009]
- 0.0000009 mM for 4-[(4-[3-[4-(dimethylamino)phenyl]-3-oxopropoxy]phenyl)sulfonyl]-N-hydroxytetrahydro-2H-pyran-4-carboxamide (pH and temperature not specified in the publication); Homo sapiens [Fobian 2011]
- 0.0000009 mM for 4-[(R)-carboxy-[5-(4'-ethoxyphenyl)-thiophene-2-sulfonylamino]-methyl]-piperidine-1-carboxylic acid neopentyl ester (pH 7.5); Homo sapiens [Monovich 2009]
- 0.0000009 mM for N-[[4-(4-fluorophenoxy)phenyl]sulfonyl]-N-[1-(hydroxycarbamoyl)cyclopentyl]-b-alanine (pH not specified in the publication, temperature not specified in the publication); Homo sapiens [Li 2011]
- 0.0000009 mM for N-hydroxy-4-([4-[4-(4-methoxyphenoxy)butoxy]phenyl]sulfonyl)tetrahydro-2H-pyran-4-carboxamide (pH and temperature not specified in the publication); Homo sapiens [Fobian 2011]
- 0.00000095 mM for (2R,3R)-4-[[4-(2-chloro-4-fluorophenoxy)phenyl]sulfonyl]-N,2-dihydroxy-2-methylmorpholine-3-carboxamide (pH not specified in the publication, temperature not specified in the publication); Homo sapiens [Li 2011]
- 0.000001 mM for 4-[(R)-carboxy-[5-(4'-ethoxyphenyl)-thiophene-2-sulfonylamino]-methyl]-piperidine-1-carboxylic acid propyl ester (pH 7.5); Homo sapiens [Monovich 2009]
- 0.000001 mM for 4-[[([5-[2-(ethoxycarbonyl)-1H-indol-5-yl]-1-methyl-1H-pyrazol-3-yl]carbonyl)amino]methyl]benzoic acid (in 100 mM Tris-HCl, pH 7.5, 100 mM NaCl, 10 mM CaCl2, and 0.05% (v/v) Brij 35, and 1% (v/v) DMSO, at 28°C); Homo sapiens [Taylor 2011]
- 0.000001 mM for N-hydroxy-4-[[4-(phenylsulfanyl)phenyl]sulfonyl]-1-(prop-2-yn-1-yl)piperidine-4-carboxamide (IC50 below 1 nM, pH and temperature not specified in the publication); Homo sapiens [Fobian 2011]
- 0.000001 mM for N-hydroxy-N2-[(6-hydroxynaphthalen-2-yl)sulfonyl]-N2-(3-methylbutyl)-D-valinamide (pH and temperature not specified in the publication); Homo sapiens [Tommasi 2011]
- 0.000001 mM for SC-276 (IC50 above 1 nM, pH and temperature not specified in the publication); Homo sapiens [Fobian 2011]
- 0.0000012 mM for (R)-[5-(4'-methoxyphenyl)-thiophene-2-sulfonylamino]-[1-(benzenesulfonyl)-piperidin-4-yl]-acetic acid (pH 7.5); Homo sapiens [Monovich 2009]
- 0.0000012 mM for CGS027023 (pH and temperature not specified in the publication); Homo sapiens [Tommasi 2011]
- 0.0000012 mM for N-(4-fluoro-3-methoxybenzyl)-6-(2-(((2S,5R)-5-(hydroxymethyl)-1,4-dioxan-2-yl)methyl)-2H-tetrazol-5-yl)-2-methylpyrimidine-4-carboxamide (pH not specified in the publication, temperature not specified in the publication, versus full-length bovine type II collagen); Homo sapiens [Settle 2010]
- 0.0000012 mM for N-hydroxy-4-([4-[4-oxo-4-(piperidin-1-yl)butoxy]phenyl]sulfonyl)tetrahydro-2H-pyran-4-carboxamide (pH and temperature not specified in the publication); Homo sapiens [Fobian 2011]
- 0.0000013 mM for (2R)-N,3-dihydroxy-2-[(3-methylbutyl)(naphthalen-2-ylsulfonyl)amino]propanamide (pH and temperature not specified in the publication); Homo sapiens [Tommasi 2011]
- 0.0000013 mM for 4-[(R)-carboxy-[5-(4'-methylphenyl)-thiophene-2-sulfonylamino]-methyl]-piperidine-1-carboxylic acid iso-propyl ester (pH 7.5); Homo sapiens [Monovich 2009]
- 0.0000013 mM for 4-[(R)-carboxy-[5-(4'-piperidin-1-yl-phenyl)-thiophene-2-sulfonylamino]-methyl]piperidine-1-carboxylic acid iso-propyl ester (pH 7.5); Homo sapiens [Monovich 2009]
- 0.0000013 mM for N-([4'-[(1-benzofuran-2-ylcarbonyl)amino]biphenyl-4-yl]sulfonyl)valine (pH not specified in the publication, temperature not specified in the publication); Homo sapiens [Li 2011]
- 0.0000013 mM for N-hydroxy-N2-[(6-methoxynaphthalen-2-yl)sulfonyl]-N2-(3-methylbutyl)-D-valinamide (pH and temperature not specified in the publication); Homo sapiens [Tommasi 2011]
- 0.0000014 mM for (R)-[5-(4'-methoxyphenyl)-thiophene-2-sulfonylamino]-(1-tertbutylcarbamoyl-piperidin-4-yl)-acetic acid (pH 7.5); Homo sapiens [Monovich 2009]
- 0.0000014 mM for (R)-[5-(4'-methoxyphenyl)-thiophene-2-sulfonylamino]-[1-(toluene-4-sulfonyl)-piperidin-4-yl]-acetic acid (pH 7.5); Homo sapiens [Monovich 2009]
- 0.00000154 mM for 4-[[4-oxo-6-(3-phenylprop-1-yn-1-yl)quinazolin-3(4H)-yl]methyl]benzoic acid (pH not specified in the publication, temperature not specified in the publication); Homo sapiens [Li 2011]
- 0.0000016 mM for (R)-[5-(4'-methoxyphenyl)-thiophene-2-sulfonylamino]-(1-isopropylcarbamoyl-piperidin-4-yl)-acetic acid (pH 7.5); Homo sapiens [Monovich 2009]
- 0.0000016 mM for 4-[[4-(3-[[4-(dimethylamino)benzoyl]amino]propoxy)phenyl]sulfonyl]-N-hydroxytetrahydro-2H-pyran-4-carboxamide (pH and temperature not specified in the publication); Homo sapiens [Fobian 2011]
- 0.0000016 mM for N-hydroxy-4-[(4-[3-[(4-methoxybenzoyl)amino]propoxy]phenyl)sulfonyl]tetrahydro-2H-pyran-4-carboxamide (pH and temperature not specified in the publication); Homo sapiens [Fobian 2011]
- 0.0000017 mM for (R)-[5-(4'-ethoxyphenyl)-thiophene-2-sulfonylamino]-[1-(tetrahydropyran-4-carbonyl)-piperidin-4-yl]-acetic acid (pH 7.5); Homo sapiens [Monovich 2009]
- 0.0000017 mM for 4-[[4-(4-[[4-(dimethylamino)phenyl]amino]-4-oxobutoxy)phenyl]sulfonyl]-N-hydroxytetrahydro-2H-pyran-4-carboxamide (pH and temperature not specified in the publication); Homo sapiens [Fobian 2011]
- 0.0000018 mM for 2-[[(4'-[[(5-bromo-4-methoxy-3-methyl-1-benzofuran-2-yl)carbonyl]amino]biphenyl-4-yl)sulfonyl]methyl]-3-methylbutanoic acid (pH not specified in the publication, temperature not specified in the publication); Homo sapiens [Li 2011]
- 0.0000018 mM for 4-([4-[(5-[[4-(dimethylamino)phenyl]amino]-5-oxopentyl)oxy]phenyl]sulfonyl)-N-hydroxytetrahydro-2H-pyran-4-carboxamide (pH and temperature not specified in the publication); Homo sapiens [Fobian 2011]
- 0.0000018 mM for N2-(3a,7a-dihydro-1-benzothiophen-5-ylsulfonyl)-N-hydroxy-N2-(3-methylbutyl)-D-valinamide (pH and temperature not specified in the publication); Homo sapiens [Tommasi 2011]
- 0.0000019 mM for 4-[carboxy-[5-(4-N,N-dimethylaminophenyl)-thiophene-2-sulfonylamino]-methyl]-piperidine-1-carboxylic acid tert-butyl ester (pH 7.5); Homo sapiens [Monovich 2009]
- 0.000002 mM for 4-[(R)-carboxy-[5-(4'-ethoxyphenyl)-thiophene-2-sulfonylamino]-methyl]-piperidine-1-carboxylic acid ethyl ester (pH 7.5); Homo sapiens [Monovich 2009]
- 0.000002 mM for N-(4-fluoro-3-methoxybenzyl)-6-(2-(((2S,5R)-5-(hydroxymethyl)-1,4-dioxan-2-yl)methyl)-2H-tetrazol-5-yl)-2-methylpyrimidine-4-carboxamide (pH not specified in the publication, temperature not specified in the publication, versus full-length bovine type II gelatin); Homo sapiens [Settle 2010]
- 0.000002 mM for N-[(1S)-1-cyclohexyl-2-(methylamino)-2-oxoethyl]-5-[4-[(5-methyl-1H-pyrazol-3-yl)methoxy]phenyl]furan-2-carboxamide (pH not specified in the publication, temperature not specified in the publication); Homo sapiens [Heim-Riether 2009]
- 0.000002 mM for N-[3-(5-[[2-(methylamino)-2-oxo-1-(tetrahydro-2H-pyran-4-yl)ethyl]carbamoyl]furan-2-yl)benzyl]-2-(trifluoromethyl)pyrimidine-4-carboxamide (pH not specified in the publication, temperature not specified in the publication); Homo sapiens [Gao 2010]
- 0.000002 mM for N-[3-(5-[[2-(methylamino)-2-oxo-1-(tetrahydro-2H-pyran-4-yl)ethyl]carbamoyl]furan-2-yl)benzyl]-6-(trifluoromethyl)pyridine-2-carboxamide (pH not specified in the publication, temperature not specified in the publication); Homo sapiens [Gao 2010]
- 0.000002 mM for N-hydroxy-N2-(naphthalen-2-ylsulfonyl)-N2-(2-phenylethyl)-D-valinamide (pH and temperature not specified in the publication); Homo sapiens [Tommasi 2011]
- 0.0000022 mM for 4-[(R)-carboxy-[5-(4'-trifluoromethoxyphenyl)-thiophene-2-sulfonylamino]-methyl]-piperidine-1-carboxylic acid iso-propyl ester (pH 7.5); Homo sapiens [Monovich 2009]
- 0.0000022 mM for N-hydroxy-N2-(naphthalen-2-ylsulfonyl)-N2-(pyridin-2-ylmethyl)-D-valinamide (pH and temperature not specified in the publication); Homo sapiens [Tommasi 2011]
- 0.0000022 mM for O-tert-butyl-N-hydroxy-N2-(3-methylbutyl)-N2-(naphthalen-2-ylsulfonyl)-D-serinamide (pH and temperature not specified in the publication); Homo sapiens [Tommasi 2011]
- 0.0000023 mM for N-[(4'-[[(4-ethyl-3-methyl-1-benzofuran-2-yl)carbonyl]amino]biphenyl-4-yl)sulfonyl]-L-valine (pH not specified in the publication, temperature not specified in the publication); Homo sapiens [Li 2009]
- 0.0000024 mM for 4-[(R)-carboxy-(4'-fluorobiphenyl-4-sulfonylamino)-methyl]-piperidine-1-carboxylic acid tert-butyl ester (pH 7.5); Homo sapiens [Monovich 2009]
- 0.0000028 mM for (R)-[5-(4'-methoxyphenyl)-thiophene-2-sulfonylamino]-(1-diethylcarbamoylpiperidin-4-yl)-acetic acid (pH 7.5); Homo sapiens [Monovich 2009]
- 0.0000028 mM for N2-(biphenyl-4-ylsulfonyl)-N-hydroxyglycinamide (pH not specified in the publication, 25°C); Homo sapiens [Nuti 2009]
- 0.0000029 mM for (2R)-N-hydroxy-3-methyl-2-[methyl(naphthalen-2-ylsulfonyl)amino]butanamide (pH and temperature not specified in the publication); Homo sapiens [Tommasi 2011]
- 0.000003 mM for (2S,3R)-1-acetyl-N-hydroxy-2-methyl-4-[[4-(2-methylbenzyl)phenyl]sulfonyl]piperidine-3-carboxamide (pH not specified in the publication, temperature not specified in the publication); Homo sapiens [Li 2011]
- 0.000003 mM for (4-[[([5-[2-(ethoxycarbonyl)-1H-indol-5-yl]-1-methyl-1H-pyrazol-3-yl]carbonyl)amino]methyl]phenyl)acetic acid (in 100 mM Tris-HCl, pH 7.5, 100 mM NaCl, 10 mM CaCl2, and 0.05% (v/v) Brij 35, and 1% (v/v) DMSO, at 28°C); Homo sapiens [Taylor 2011]
- 0.000003 mM for (4R)-1-[4-(4-fluorophenoxy)benzyl]-N-hydroxy-2-oxoimidazolidine-4-carboxamide (pH not specified in the publication, temperature not specified in the publication); Homo sapiens [Li 2011]
- 0.000003 mM for (R)-2-(4'-(4-chlorobenzyloxy)-N-isopropoxybiphenyl-4-ylsulfonamido)-N-hydroxy-3-methylbutanamide (pH not specified in the publication, 25°C); Homo sapiens [Nuti 2009]
- 0.000003 mM for 2-chloro-N-[3-(5-[[(1S)-1-cyclohexyl-2-(methylamino)-2-oxoethyl]carbamoyl]furan-2-yl)benzyl]pyrimidine-4-carboxamide (pH not specified in the publication, temperature not specified in the publication); Homo sapiens [Gao 2010]
- 0.000003 mM for N-hydroxy-N2-(3-methylbutyl)-N2-(naphthalen-2-ylsulfonyl)-D-valinamide (pH and temperature not specified in the publication); Homo sapiens [Tommasi 2011]
- 0.0000032 mM for N-hydroxy-N2-(3-methylbutyl)-N2-(naphthalen-2-ylsulfonyl)-D-threoninamide (pH and temperature not specified in the publication); Homo sapiens [Tommasi 2011]
- 0.0000033 mM for (2R)-N-hydroxy-3-methyl-2-[(naphthalen-2-ylsulfonyl)amino]butanamide (pH and temperature not specified in the publication); Homo sapiens [Tommasi 2011]
- 0.0000033 mM for 4-[(R)-carboxy-[5-(4'-hydroxyphenyl)-thiophene-2-sulfonylamino]-methyl]-piperidine-1-carboxylic acid iso-propyl ester (pH 7.5); Homo sapiens [Monovich 2009]
- 0.0000033 mM for N-hydroxy-4-[[4-(4-[methyl[4-(trifluoromethoxy)phenyl]amino]-4-oxobutoxy)phenyl]sulfonyl]tetrahydro-2H-pyran-4-carboxamide (pH and temperature not specified in the publication); Homo sapiens [Fobian 2011]
- 0.0000035 mM for 4-[(R)-carboxy-[5-(4'-ethoxyphenyl)-thiophene-2-sulfonylamino]-methyl]-piperidine-1-carboxylic acid methyl ester (pH 7.5); Homo sapiens [Monovich 2009]
- 0.0000035 mM for cipemastat (pH 7.5); Homo sapiens [Monovich 2009]
- 0.0000036 mM for (R)-[5-(4'-ethoxyphenyl)-thiophene-2-sulfonylamino]-[1-(3,3-dimethylbutyryl)-piperidin-4-yl]-acetic acid (pH 7.5); Homo sapiens [Monovich 2009]
- 0.0000036 mM for N2-[(6-ethoxynaphthalen-2-yl)sulfonyl]-N-hydroxy-N2-(3-methylbutyl)-D-valinamide (pH and temperature not specified in the publication); Homo sapiens [Tommasi 2011]
- 0.0000037 mM for N-[(4'-[[(4-cyano-3-methyl-1-benzofuran-2-yl)carbonyl]amino]biphenyl-4-yl)sulfonyl]-L-valine (pH not specified in the publication, temperature not specified in the publication); Homo sapiens [Li 2009]

Enzyme: EC 3.4.24.B4: matrix metalloproteinase-13.

References:
[Knaeuper 1997] Knaeuper, V.; Cowell, S.; Smith, B.; Lopez-Otin, C.; O'Shea, M.; Morris, H.; Zardi, L.; Murphy, G. The role of the C-terminal domain of human collagenase-3 (MMP-13) in the activation of procollagenase-3, substrate specificity, and tissue inhibitor of metalloproteinase interaction (1997), J. Biol. Chem., 272, 7608-7616.
[Deng 2000] Deng, S.J.; Bickett, D.M.; Mitchell, J.L.; Lambert, M.H.; Blackburn, R.K.; Carter, H.L., 3rd; Neugebauer, J.; Pahel, G.; Weiner, M.P.; Moss, M.L. Substrate specificity of human collagenase 3 assessed using a phage-displayed peptide library (2000), J. Biol. Chem., 275, 31422-31427.
[Zhang 2000] Zhang, X.; Gonnella, N.C.; Koehn, J.; Pathak, N.; Ganu, V.; Melton, R.; Parker, D.; Hu, S.I.; Nam, K.Y. Solution structure of the catalytic domain of human collagenase-3 (MMP-13) complexed to a potent non-peptidic sulfonamide inhibitor: binding comparison with stromelysin-1 and collagenase-1 (2000), J. Mol. Biol., 301, 513-524.
[Kim 2005] Kim, S.H.; Pudzianowski, A.T.; Leavitt, K.J.; Barbosa, J.; McDonnell, P.A.; Metzler, W.J.; Rankin, B.M.; Liu, R.; Vaccaro, W.; Pitts, W. Structure-based design of potent and selective inhibitors of collagenase-3 (MMP-13) (2005), Bioorg. Med. Chem. Lett., 15, 1101-1106.
[Monovich 2009] Monovich, L.G.; Tommasi, R.A.; Fujimoto, R.A.; Blancuzzi, V.; Clark, K.; Cornell, W.D.; Doti, R.; Doughty, J.; Fang, J.; Farley, D.; Fitt, J.; Ganu, V.; Goldberg, R.; Goldstein, R.; Lavoie, S.; Kulathila, R.; Macchia, W.; Parker, D.T.; Melton, R.; OByrne, E.; Pastor, G.; Pellas, T.; Quadros, E.; Reel, N. Discovery of potent, selective, and orally active carboxylic acid based inhibitors of matrix metalloproteinase-13 (2009), J. Med. Chem., 52, 3523-3538.
[Baragi 2009] Baragi, V.M.; Becher, G.; Bendele, A.M.; Biesinger, R.; Bluhm, H.; Boer, J.; Deng, H.; Dodd, R.; Essers, M.; Feuerstein, T. et al. A new class of potent matrix metalloproteinase 13 inhibitors for potential treatment of osteoarthritis: Evidence of histologic and clinical efficacy without musculoskeletal toxicity in rat models (2009), Arthritis Rheum., 60, 2008-2018.
[Settle 2010] Settle, S.; Vickery, L.; Nemirovskiy, O.; Vidmar, T.; Bendele, A.; Messing, D.; Ruminski, P.; Schnute, M.; Sunyer, T. Cartilage degradation biomarkers predict efficacy of a novel highly selective matrix metalloproteinase 13 inhibitor in a dog model of osteoarthritis: Multivariate analysis confirmed that modulation of type II collagen aggrecan degradation peptides paralle (2010), Arthritis Rheum., 62, 3006-3015.
[Li 2009] Li, W.; Hu, Y.; Li, J.; Thomason, J.R.; DeVincentis, D.; Du, X.; Wu, J.; Hotchandani, R.; Rush, T.S.; Skotnicki, J.S.; Tam, S.; Chockalingam, P.S.; Morris, E.A.; Levin, J.I. 3,4-Disubstituted benzofuran P1 MMP-13 inhibitors: optimization of selectivity and reduction of protein binding (2009), Bioorg. Med. Chem. Lett., 19, 4546-4550.
[Heim-Riether 2009] Heim-Riether, A.; Taylor, S.J.; Liang, S.; Gao, D.A.; Xiong, Z.; Michael August, E.; Collins, B.K.; Farmer, B.T.; Haverty, K.; Hill-Drzewi, M.; Junker, H.D.; Mariana Margarit, S.; Moss, N.; Neumann, T.; Proudfoot, J.R.; Keenan, L.S.; Sekul, R.; Zhang, Q.; Li, J.; Farrow, N.A. Improving potency and selectivity of a new class of non-Zn-chelating MMP-13 inhibitors (2009), Bioorg. Med. Chem. Lett., 19, 5321-5324.
[Gao 2010] Gao, D.A.; Xiong, Z.; Heim-Riether, A.; Amodeo, L.; August, E.M.; Cao, X.; Ciccarelli, L.; Collins, B.K.; Harrington, K.; Haverty, K.; Hill-Drzewi, M.; Li, X.; Liang, S.; Margarit, S.M.; Moss, N.; Nagaraja, N.; Proudfoot, J.; Roman, R.; Schlyer, S.; Keenan, L.S.; Taylor, S.; Wellenzohn, B.; Wiedenmayer, D.; Li, J.; Farrow, N.A. SAR studies of non-zinc-chelating MMP-13 inhibitors: improving selectivity and metabolic stability (2010), Bioorg. Med. Chem. Lett., 20, 5039-5043.
[Schnute 2010] Schnute, M.E.; OBrien, P.M.; Nahra, J.; Morris, M.; Howard Roark, W.; Hanau, C.E.; Ruminski, P.G.; Scholten, J.A.; Fletcher, T.R.; Hamper, B.C.; Carroll, J.N.; Patt, W.C.; Shieh, H.S.; Collins, B.; Pavlovsky, A.G.; Palmquist, K.E.; Aston, K.W.; Hitchcock, J.; Rogers, M.D.; McDonald, J.; Johnson, A.R.; Munie, G.E. Discovery of (pyridin-4-yl)-2H-tetrazole as a novel scaffold to identify highly selective matrix metalloproteinase-13 inhibitors for the treatment of osteoarthritis (2010), Bioorg. Med. Chem. Lett., 20, 576-580.
[Nuti 2009] Nuti, E.; Casalini, F.; Avramova, S.I.; Santamaria, S.; Cercignani, G.; Marinelli, L.; La Pietra, V.; Novellino, E.; Orlandini, E.; Nencetti, S.; Tuccinardi, T.; Martinelli, A.; Lim, N.H.; Visse, R.; Nagase, H.; Rossello, A. N-O-isopropyl sulfonamido-based hydroxamates: design, synthesis and biological evaluation of selective matrix metalloproteinase-13 inhibitors as potential therapeutic agents for osteoarthritis (2009), J. Med. Chem., 52, 4757-4773.
[Li 2011] Li, J.J.; Johnson, A.R. Selective MMP13 inhibitors (2011), Med. Res. Rev., 31, 863-894.
[Fobian 2011] Fobian, Y.M.; Freskos, J.N.; Barta, T.E.; Bedell, L.J.; Heintz, R.; Kassab, D.J.; Kiefer, J.R.; Mischke, B.V.; Molyneaux, J.M.; Mullins, P.; Munie, G.E.; Becker, D.P. MMP-13 selective alpha-sulfone hydroxamates: Identification of selective P1 amides (2011), Bioorg. Med. Chem. Lett., 21, 2823-2825.
[Tommasi 2011] Tommasi, R.A.; Weiler, S.; McQuire, L.W.; Rogel, O.; Chambers, M.; Clark, K.; Doughty, J.; Fang, J.; Ganu, V.; Grob, J.; Goldberg, R.; Goldstein, R.; Lavoie, S.; Kulathila, R.; Macchia, W.; Melton, R.; Springer, C.; Walker, M.; Zhang, J.; Zhu, L.; Shultz, M. Potent and selective 2-naphthylsulfonamide substituted hydroxamic acid inhibitors of matrix metalloproteinase-13 (2011), Bioorg. Med. Chem. Lett., 21, 6440-6445.
[Taylor 2011] Taylor, S.J.; Abeywardane, A.; Liang, S.; Muegge, I.; Padyana, A.K.; Xiong, Z.; Hill-Drzewi, M.; Farmer, B.; Li, X.; Collins, B.; Li, J.X.; Heim-Riether, A.; Proudfoot, J.; Zhang, Q.; Goldberg, D.; Zuvela-Jelaska, L.; Zaher, H.; Li, J.; Farrow, N.A. Fragment-based discovery of indole inhibitors of matrix metalloproteinase-13 (2011), J. Med. Chem., 54, 8174-8187.
[Nara 2014a] Nara, H.; Sato, K.; Naito, T.; Mototani, H.; Oki, H.; Yamamoto, Y.; Kuno, H.; Santou, T.; Kanzaki, N.; Terauchi, J.; Uchikawa, O.; Kori, M. Thieno[2,3-d]pyrimidine-2-carboxamides bearing a carboxybenzene group at 5-position: Highly potent, selective, and orally available MMP-13 inhibitors interacting with the S1'' binding site (2014), Bioorg. Med. Chem., 22, 5487-5505.
[Nara 2014b] Nara, H.; Sato, K.; Naito, T.; Mototani, H.; Oki, H.; Yamamoto, Y.; Kuno, H.; Santou, T.; Kanzaki, N.; Terauchi, J.; Uchikawa, O.; Kori, M. Discovery of novel, highly potent, and selective quinazoline-2-carboxamide-based matrix metalloproteinase (MMP)-13 inhibitors without a zinc binding group using a structure-based design approach (2014), J. Med. Chem., 57, 8886-8902.
[Filomia 2012] Filomia, F.; Saxena, P.; Durante, C.; De Rienzo, F.; Cocchi, M.; Menziani, M. Computational insights into ADAMTS4, ADAMTS5 and MMP13 inhibitor selectivity (2012), Mol. Inform., 31, 421-430.